Target: TXNDC16
Organism: Homo sapiens
Identifier: Q9P2K2
Protein name: Thioredoxin domain-containing protein 16

Regulation collected from pathway and interaction resources:
- AR (Androgen receptor) regulates transcription of TXNDC16 [HTRIdb; PMID 20610535]
- FOXP3 (Forkhead box protein P3) regulates transcription of TXNDC16 [HTRIdb; PMID 20554955]

Intercellular roles and location: intracellular, secreted, transmembrane, transmembrane predicted